9-Hydroxy-10-O-D-glucuronoside-12Z-octadecenoate (Homo sapiens): relations recorded in Recon X
These relations were computed from reaction records, so a cited paper may support only one of the underlying steps.

9-Hydroxy-10-O-D-glucuronoside-12Z-octadecenoate is produced from UDP-alpha-D-glucuronate(3-) [PMID 10933884].